Olfr69 (MGI:MGI:1341789)
Organism: Mus musculus
Type: Gene Ontology causal activity model

Annotated activities:
- Or52a5b acts causally upstream of or within G protein-coupled receptor signaling pathway [PMID 14611657]
- Or52a5b acts causally upstream of or within sensory perception of smell [PMID 14611657]
- Or52a5b has olfactory receptor activity [PMID 14611657]
Other statements:
- Or52a5b (located in membrane) [PMID 14611657]